MNXR119511: reaction in the MetaNetX namespace

Reaction: 4-sulfophenyl acetate (MNXM147838) + H2O (WATER) = acetate (MNXM26) + 4-hydroxybenzenesulfonic acid (MNXM37513)
Mass and charge balanced.
Compounds:
- 4-sulfophenyl acetate (MNXM147838; metacycM:CPD-16867), C8H7O5S, charge -1, SMILES CC(=O)OC1=CC=C(S(=O)(=O)[O-])C=C1
- H2O (WATER; mnx:WATER), H2O, charge 0, SMILES [H]O[H]
- acetate (MNXM26; chebi:30089), C2H3O2, charge -1, SMILES CC(=O)[O-]
- 4-hydroxybenzenesulfonic acid (MNXM37513; chebi:32354), C6H6O4S, charge 0, SMILES O=S(=O)(O)C1=CC=C(O)C=C1
EC numbers: 3.1.1

The same reaction in each source database:
- MetaCyc RXN-15638: 4-sulfophenyl acetate + H2O => 4-sulfophenol + acetate + H+
- ModelSEED rxn43056: H2O + 4-acetyloxybenzenesulfonic acid = Acetate + H+ + Phenolsulfonic acid
